# Pinobanksin 3-O-acetate
KEGG compound C16418

Properties
Formula: C17H14O6
Exact mass: 314.0790
Mol weight: 314.29

Reactions
Pinobanksin <=> Pinobanksin 3-O-acetate (R08028)

Pathways
Flavonoid biosynthesis (map00941)

Classification
Lipids > PK  Polyketides > PK12 Flavonoids > PK1214 Flavanones
Phytochemical compounds > Flavonoids > Flavonoids > Dihyroflavonols

Cross-references
CAS: 52117-69-8
PubChem: 47205716
KNApSAcK: C00008731
NIKKAJI: J894.646I
